Reaction: H(+) [side 1] + ADP [side 1] + alpha-D-arabinofuranose [side 1] + phosphate [side 1] = ATP [side 1] + alpha-D-arabinofuranose [side 2] + H2O [side 1]
Mass and charge balanced. Transport between compartments.
Compounds:
- H(+) (MNXM1; mnx:PROTON), H, charge 1, SMILES [H+]
- ADP (MNXM40333; chebi:456216), C10H12N5O10P2, charge -3, SMILES NC1=NC=NC2=C1N=CN2[C@@H]1O[C@H](COP(=O)([O-])OP(=O)([O-])[O-])[C@@H](O)[C@H]1O
- alpha-D-arabinofuranose (MNXM491239; chebi:145590), C5H10O5, charge 0, SMILES OC[C@H]1O[C@H](O)[C@@H](O)[C@@H]1O
- phosphate (MNXM9; chebi:43474), HO4P, charge -2, SMILES [H]OP(=O)([O-])[O-]
- ATP (MNXM3; chebi:30616), C10H12N5O13P3, charge -4, SMILES NC1=NC=NC2=C1N=CN2[C@@H]1O[C@H](COP(=O)([O-])OP(=O)([O-])OP(=O)([O-])[O-])[C@@H](O)[C@H]1O
- H2O (WATER; mnx:WATER), H2O, charge 0, SMILES [H]O[H]

The same reaction in each source database:
- ModelSEED: H2O [inside] + ATP [inside] + alpha-D-arabinofuranose [outside] = ADP [inside] + Phosphate [inside] + H+ [inside] + alpha-D-arabinofuranose [inside]

Names: monosaccharide-transporting ATPase; 3.6.3.17-RXN.ce.metaexp.CPD-12044_CPD-12044; ATP phosphohydrolase (monosaccharide-importing)
EC numbers: 3.6.3.17 (Transferred entry: 7.5.2.8)
Source identifiers: ModelSEED rxn18390
MetaNetX MNXR174712
